Kinetic measurements of one enzymatic reaction
Agkistrodon rhodostoma: L-amino-acid oxidase (EC 1.4.3.2).
  - forward direction; rate law Michaelis-Menten; pH 8.5, 25 °C; Km(L-Lysine) 0.01 M, concentration(unknown compound) 0.002 to 0.007 mg/ml, kcat/Km(L-Lysine) 165 M^-1 s^-1, kcat 1.65 s^-1
Bungarus fasciatus: L-amino-acid oxidase (EC 1.4.3.2), A8QL52. Source: Purification, characterization and biological activities of the L-amino acid oxidase from Bungarus fasciatus snake venom (PMID 19393676).
  - forward direction; tissue venom; cofactor FAD; rate law Michaelis-Menten; pH 8.5, 25 °C; concentration(unknown compound) 0.004 to 0.02 mg/ml, kcat 318.9 s^-1, Km(L-Lysine) 0.02149 M, kcat/Km(L-Lysine) 1.484e+04 M^-1 s^-1
Daboia russelii: L-amino-acid oxidase (EC 1.4.3.2), G8XQX1. Source: Cloning, characterization and mutagenesis of Russell's viper venom L-amino acid oxidase: Insights into its catalytic mechanism (PMID 21802487).
  - forward direction; tissue venom; cofactor FAD; rate law Michaelis-Menten; pH 7.5, 25 °C; concentration(unknown compound) 0.002 mg/ml, Km(L-Lysine) 0.064 M, kcat/Km(L-Lysine) 30 M^-1 s^-1, concentration(L-Lysine) 3e-08 to 9.79e-05 M
Naja kaouthia: L-amino-acid oxidase (EC 1.4.3.2), P0C2D4. Source: Purification and properties of the L-amino acid oxidase from monocellate cobra (Naja naja kaouthia) venom (PMID 1612186).
  - forward direction; tissue venom; rate law Michaelis-Menten; pH 8.5, 25 °C; kcat/Km(L-Lysine) 239.6 M^-1 s^-1, concentration(unknown compound) 0.0024 mg/ml, Km(L-Lysine) 0.02667 M, kcat 6.39 s^-1
Ophiophagus hannah: L-amino-acid oxidase (EC 1.4.3.2).
  - forward direction; rate law Michaelis-Menten; pH 6, 25 °C; kcat 14 s^-1, Km(L-Lysine) 0.03626 M, kcat/Km(L-Lysine) 396 M^-1 s^-1, concentration(unknown compound) 0.005 mg/ml
  - forward direction; rate law Michaelis-Menten; pH 6.5, 25 °C; concentration(unknown compound) 0.005 mg/ml, kcat/Km(L-Lysine) 2165 M^-1 s^-1, Km(L-Lysine) 0.02 M, kcat 43.3 s^-1
  - forward direction; rate law Michaelis-Menten; pH 7, 25 °C; kcat 62.8 s^-1, concentration(unknown compound) 0.005 mg/ml, Km(L-Lysine) 0.0037 M, kcat/Km(L-Lysine) 1.695e+04 M^-1 s^-1
  - forward direction; rate law Michaelis-Menten; pH 7.5, 25 °C; kcat 63.6 s^-1, kcat/Km(L-Lysine) 1.043e+05 M^-1 s^-1, Km(L-Lysine) 0.00061 M, concentration(unknown compound) 0.005 mg/ml
  - forward direction; rate law Michaelis-Menten; pH 8, 25 °C; concentration(unknown compound) 0.005 mg/ml, kcat/Km(L-Lysine) 4.412e+05 M^-1 s^-1, Km(L-Lysine) 0.000189 M, kcat 83.2 s^-1
  - forward direction; rate law Michaelis-Menten; pH 8.5, 25 °C; kcat 86.6 s^-1, Km(L-Lysine) 0.000143 M, concentration(unknown compound) 0.005 mg/ml, kcat/Km(L-Lysine) 6.056e+05 M^-1 s^-1
  - forward direction; rate law Michaelis-Menten; pH 9, 25 °C; concentration(unknown compound) 0.005 mg/ml, Km(L-Lysine) 0.000115 M, kcat/Km(L-Lysine) 7.529e+05 M^-1 s^-1, kcat 86.6 s^-1
  - forward direction; rate law Michaelis-Menten; pH 10, 25 °C; Km(L-Lysine) 0.000159 M, concentration(unknown compound) 0.005 mg/ml, kcat 90.5 s^-1, kcat/Km(L-Lysine) 5.69e+05 M^-1 s^-1
  - forward direction; rate law Michaelis-Menten; pH 8.5, 25 °C; kcat 86.6 s^-1, kcat/Km(L-Lysine) 6.055e+05 M^-1 s^-1, concentration(unknown compound) 0.005 mg/ml, Km(L-Lysine) 0.00014 M
Rattus norvegicus: L-amino-acid oxidase (EC 1.4.3.2), Hao2 (Q07523). Source: Rat kidney L-alpha-hydroxy acid oxidase: isolation of enzyme with one flavine coenzyme per two subunits (PMID 1148170).
  - forward direction; tissue kidney; rate law Michaelis-Menten; pH 8.4, 25 °C; Km(L-Lysine) 0.09 M, Vmax 5e-08 mol s^-1 g^-1

Reaction: H2O + L-Lysine + O2 <-> NH3 + H2O2 + 6-Amino-2-oxohexanoate (SABIO-RK)